Slitrk4 mouse PMID:38736483
GO-CAM causal activity model. Organism: Mus musculus.

Activities in causal order:
1. activity of Slitrk4 [PMID 38736483]
   is causally upstream of or within step 2 (cell population proliferation) [PMID 38736483]

2. cell population proliferation
   occurs in: inhibitory interneuron [PMID 38736483]

3. activity of Slitrk4 [PMID 38736483]
   is causally upstream of or within behavioral fear response [PMID 38736483]

4. activity of Slitrk4 [PMID 38736483]
   is causally upstream of or within memory [PMID 38736483]

5. activity of Slitrk4 [PMID 38736483]
   is causally upstream of or within step 6 (long-term synaptic potentiation) [PMID 38736483]

6. long-term synaptic potentiation
   occurs in: amygdala [PMID 38736483]

7. activity of Slitrk4 [PMID 38736483]
   is causally upstream of or within smoothened signaling pathway [PMID 38736483]

8. activity of Slitrk4 [PMID 38736483]
   is causally upstream of or within step 9 (cell population proliferation) [PMID 38736483]

9. cell population proliferation
   occurs in: GABAergic interneuron [PMID 38736483]

Gene products: Slitrk4